# Incenp (inner centromere protein)

Organism: Mus musculus
Source: PhosphoSitePlus regulatory sites

Modified sites with a known effect (1):
- T388 phosphorylation: ATKIAIStPTSKPAA | function: molecular association, regulation | process: cell cycle regulation | protein binding: PLK1 (induced) | note: phosphorylation plays important role in recruitment of Plk1 to kinetochores and progression of cell cycle | PMID 16378098

Protein type: Cell cycle regulation; EC 2.7.11.1
UniProt: Q9WU62
